TILLING-by-Sequencing+ Reveals the Role of Novel Fatty Acid Desaturases (GmFAD2-2s) in Increasing Soybean Seed Oleic Acid Content
TILLING-by-Sequencing+ Reveals the Role of Novel Fatty Acid Desaturases (GmFAD2-2s) in Increasing Soybean Seed Oleic Acid Content. Naoufal Lakhssassi, et al. Cells. 2021 May;10(5):1245. PMC8158723, F6

Cartoon deciphering the soybean seed fatty acid biosynthesis pathway. The seven GmFAD2-1 and GmFAD2-2 members are responsible for converting oleic acid (C18:0-ACP) to linoleic acid (C18:1Δ9-ACP) in the plastid (GmFAD2-1A and GmFAD2-1B), ER (GmFAD2-1A, GmFAD2-1B, GmFAD2-2A, GmFAD2-2D, and GmFAD2-2E), and cytoplasm (GmFAD2-2A, GmFAD2-2B, GmFAD2-2C, GmFAD2-2D, and GmFAD2-2E). GmFAD2-2B is located in the vacuole and is likely to play a role during seed germination and early seed growth by maintaining low cytosolic Na+ as described in Arabidopsis []. In bold are the five newly identified fatty acid desaturases involved in the unsaturated fatty acid biosynthesis. GmFAD2-2A, GmFAD2-2B, GmFAD2-2C, GmFAD2-2D, and GmFAD2-2E members present a good alternative for converting oleic acid content without substantially altering the traditional plastidial/ER fatty acid production pathway in soybean. The flux of fatty acids between the plastid and the ER occurs among different plant species []. A portion of C16:0-ACP, C18:0-ACP, and C18:1-ACP pool can be incorporated into phosphatidylglycerol (PG) and galactolipids in the plastid. A portion of the acyl-CoA moieties can be incorporated into triacylglycerol (TAG, the major lipid fraction in plant seed oils) biosynthesis in the seed via the Kennedy pathway. GmFAD3 genes are differentially expressed during seed development or cold temperature exposure []. The GmFAD7/8 promote C18:3 biosynthesis in the plastid, acting as precursors for the biosynthesis of Jasmonate and are expected to be involved in defense responses and biotic stress signaling []. GmSACPD-C is the nodule specific isoforms as shown earlier [].
